EXOSC8: innate immunity interactions
Curated in InnateDB. Organism: Homo sapiens.

AICDS physically associates with EXOSC8 (physical association). anti bait coimmunoprecipitation, B cell, Burkitt lymphoma cell line, PMID 21255825